Selective Estrogen Receptor Modulators
Homo sapiens, Comparative Toxicogenomics Database, MeSH D020845

Selective Estrogen Receptor Modulators results in increased phosphorylation of protein:
- MAPK1, MAPK3 (PMID 26200092)

Selective Estrogen Receptor Modulators results in decreased expression of mRNA:
- AVP (PMID 26200092)

Selective Estrogen Receptor Modulators results in increased expression of mRNA:
- DHCR24 (PMID 15585566)

Selective Estrogen Receptor Modulators binds to protein:
- ESR2 (PMID 18559275)

Selective Estrogen Receptor Modulators results in increased activity of protein:
- ESR2 (PMID 18559275)

Interactions in context:
- 4-(6-bromo-1,3-benzodioxol-5-yl)-3a,4,5,9b-3H-cyclopenta(c)quinoline inhibits the reaction [Selective Estrogen Receptor Modulators results in decreased expression of AVP mRNA] (PMID 26200092)
- GPER1 protein affects the reaction [Selective Estrogen Receptor Modulators results in decreased expression of AVP mRNA] (PMID 26200092)
- sotrastaurin inhibits the reaction [Selective Estrogen Receptor Modulators results in decreased expression of AVP mRNA] (PMID 26200092)
- U 0126 inhibits the reaction [Selective Estrogen Receptor Modulators results in decreased expression of AVP mRNA] (PMID 26200092)
- HDAC4 protein inhibits the reaction [Selective Estrogen Receptor Modulators results in increased activity of ESR1 protein] (PMID 16051668)
- Selective Estrogen Receptor Modulators binds to and affects the folding of and results in decreased stability of and results in decreased activity of ESR1 protein (PMID 15893725)
- 4-(6-bromo-1,3-benzodioxol-5-yl)-3a,4,5,9b-3H-cyclopenta(c)quinoline inhibits the reaction [Selective Estrogen Receptor Modulators results in increased phosphorylation of MAPK1 protein] (PMID 26200092)
- sotrastaurin inhibits the reaction [Selective Estrogen Receptor Modulators results in increased phosphorylation of MAPK1 protein] (PMID 26200092)
- U 0126 inhibits the reaction [Selective Estrogen Receptor Modulators results in increased phosphorylation of MAPK1 protein] (PMID 26200092)
- 4-(6-bromo-1,3-benzodioxol-5-yl)-3a,4,5,9b-3H-cyclopenta(c)quinoline inhibits the reaction [Selective Estrogen Receptor Modulators results in increased phosphorylation of MAPK3 protein] (PMID 26200092)
- sotrastaurin inhibits the reaction [Selective Estrogen Receptor Modulators results in increased phosphorylation of MAPK3 protein] (PMID 26200092)
- U 0126 inhibits the reaction [Selective Estrogen Receptor Modulators results in increased phosphorylation of MAPK3 protein] (PMID 26200092)

Effects on cell and tissue processes:
- Selective Estrogen Receptor Modulators inhibits the reaction [TGFA protein results in increased cell migration], in Hepatocytes, Cell Line, Tumor (PMID 35007301)
- Selective Estrogen Receptor Modulators affects the reaction [Oxygen deficiency results in increased stress granule assembly], in Brain, Cell Line, Tumor (PMID 33203845)
- Selective Estrogen Receptor Modulators results in decreased stress granule disassembly, in Brain, Cell Line, Tumor (PMID 33203845)
